N-(4-(4-(2,3-dichlorophenyl)piperazin-1-yl)but-2-enyl)-4-pyridine-2-ylbenzamide
organism not stated, Comparative Toxicogenomics Database, MeSH C497150

Interactions in context:
- N-(4-(4-(2,3-dichlorophenyl)piperazin-1-yl)but-2-enyl)-4-pyridine-2-ylbenzamide binds to and results in decreased activity of DRD3 protein (PMID 20456290, 20494958)
